hsa-miR-4494
Homo sapiens, miRTarBase

Content: experimentally tested microRNA to target interactions; genes are those of the organism named

Weak evidence from HITS-CLIP, PMID 19536157 (5):
- HRNR (hornerin)
- KCTD6 (potassium channel tetramerization domain containing 6)
- SLC22A3 (solute carrier family 22 member 3)
- STON2 (stonin 2)
- TIMCC (TIM double twin CX3C motif chaperone)

Weak evidence from HITS-CLIP, PMID 23313552 (5):
LONRF3, THAP6, TAX1BP3, ITPRIPL2, SOX12

Weak evidence from HITS-CLIP, PMID 23824327 (10):
- AMD1 (adenosylmethionine decarboxylase 1)
- BRMS1L (BRMS1 like transcriptional repressor)
- COL9A2 (collagen type IX alpha 2 chain)
- CRIPT (CXXC repeat containing interactor of PDZ3 domain)
- KIAA0586 (KIAA0586)
- MAPK6 (mitogen-activated protein kinase 6)
- RSBN1L (round spermatid basic protein 1 like)
- SNRNP48 (small nuclear ribonucleoprotein U11/U12 subunit 48)
- VIPR1 (vasoactive intestinal peptide receptor 1)
- ZSCAN16 (zinc finger and SCAN domain containing 16)

Weak evidence from HITS-CLIP, PMID 24906430 (1):
- GIMAP1 (GTPase, IMAP family member 1)

Weak evidence from HITS-CLIP, PMID 27418678 (3):
NXPE3, VSNL1, WDFY3

Weak evidence from HITS-CLIP, PMID 28735896 (1):
PTPRT

Weak evidence from PAR-CLIP, PMID 20371350 (10):
H3-5 ZNF749 CNGA4 LY6K IKBIP C17orf75 TBC1D4 GGA2 ATP8B4 RPS28

Weak evidence from PAR-CLIP, PMID 21572407 (5):
- FAM53C (family with sequence similarity 53 member C)
- PPIC (peptidylprolyl isomerase C)
- PUM2 (pumilio RNA binding family member 2)
- SERTAD3 (SERTA domain containing 3)
- TRPM7 (transient receptor potential cation channel subfamily M member 7)

Weak evidence from PAR-CLIP, PMID 22012620 (8):
- ITPRIP (inositol 1,4,5-trisphosphate receptor interacting protein)
- C7orf33 (chromosome 7 open reading frame 33)
- TLK2 (tousled like kinase 2)
- RNF149 (ring finger protein 149)
- TFIP11 (tuftelin interacting protein 11)
- BMAL1 (basic helix-loop-helix ARNT like 1)
- MTPAP (mitochondrial poly(A) polymerase)
- SHISA6 (shisa family member 6)

Weak evidence from PAR-CLIP, PMID 22100165 (3):
C2CD2 HSD17B12 POP4

Weak evidence from PAR-CLIP, PMID 22291592 (2):
- FLG2 (filaggrin 2)
- RTKN (rhotekin)

Weak evidence from PAR-CLIP, PMID 23446348 (6):
- EN2 (engrailed homeobox 2)
- KYNU (kynureninase)
- PTAFR (platelet activating factor receptor)
- SPTLC2 (serine palmitoyltransferase long chain base subunit 2)
- THAP1 (THAP domain containing 1)
- TRIM72 (tripartite motif containing 72)

Weak evidence from PAR-CLIP, PMID 23592263 (12):
VPS13B, IL20RB, PIM3, GABARAP, MPLKIP, CHAC1, CTPS2, ZNF845, PEX10, FNDC3A, G3BP1, CAD

Weak evidence from PAR-CLIP, PMID 24398324 (4):
HAT1, KCTD2, ZC3H11A, H3-3B

Weak evidence from PAR-CLIP, PMID 26701625 (10):
ARL4C, KLHDC10, YARS1, PDP1, BRWD1, MKNK2, GIPC1, HIVEP3, PTPA, GABPB1

Weak evidence from PAR-CLIP, PMID 27292025 (10):
- AGTPBP1 (ATP/GTP binding carboxypeptidase 1)
- DOCK11 (dedicator of cytokinesis 11)
- GDE1 (glycerophosphodiester phosphodiesterase 1)
- GINS2 (GINS complex subunit 2)
- GRHL2 (grainyhead like transcription factor 2)
- MOGAT3 (monoacylglycerol O-acyltransferase 3)
- MPPE1 (metallophosphoesterase 1)
- RNFT2 (ring finger protein, transmembrane 2)
- SNAPC1 (small nuclear RNA activating complex polypeptide 1)
- TMED4 (transmembrane p24 trafficking protein 4)
